Mathematical modeling of immune modulation by glucocorticoids
Konstantin Yakimchuk
https://doi.org/10.1016/j.biosystems.2019.104066

Abstract

The cellular and molecular mechanisms of immunomodulatory actions of glucocorticoids (GC) remain to be identified. Using our experimental findings, a mathematical model based on a system of ordinary differential equations for characterization of the regulation of anti-tumor immune activity by the both direct and indirect GC effects was generated to study the effects of GC treatment on effector CD8+ T cells, GC-generated tolerogenic dendritic cells (DC), regulatory T cells and the growth of lymphoma cells. In addition, we compared the data from in vivo and in silico experiments. The mathematical simulations indicated that treatment with GCs may suppress anti-tumor immune response in a dose-dependent manner. The model simulations were in line with earlier experimental observations of inhibitory effects of GCs on T and NK cells and DCs. The results of this study might be useful for predicting clinical outcomes in patients receiving GC therapy.
Publication: Mathematical modeling of immune modulation by glucocorticoids. | Yakimchuk K | Bio Systems , 11/ 2019 , Volume 187 , pages: 104066 , PubMed ID: 31734335 | Department of Biosciences and Nutrition, Karolinska Institutet, Neo, SE-141 83 Huddinge, Sweden. Electronic address: [e-mail removed]. | The cellular and molecular mechanisms of immunomodulatory actions of glucocorticoids (GC) remain to be identified. Using our experimental findings, a mathematical model based on a system of ordinary differential equations for characterization of the regulation of anti-tumor immune activity by the both direct and indirect GC effects was generated to study the effects of GC treatment on effector CD8+ T cells, GC-generated tolerogenic dendritic cells (DC), regulatory T cells and the growth of lymphoma cells. In addition, we compared the data from in vivo and in silico experiments. The mathematical simulations indicated that treatment with GCs may suppress anti-tumor immune response in a dose-dependent manner. Our in silico results were in line with our earlier experimental findings of inhibitory effects of GCs on T, NK and dendritic cells. The model simulations were in line with earlier experimental observations of inhibitory effects of GCs on T and NK cells and DCs. The results of this study might be useful for predicting clinical outcomes in patients receiving GC therapy.

Format: SBML (L2V4)

This describes Yakimchuk2019 - Mathematical modeling of immune modulation by glucocorticoids (BioModels MODEL1912170005).